# Dup99B
Organism: Drosophila melanogaster
Protein name: Ductus ejaculatorius peptide 99B

Receptors in cell-cell communication lists:
- SPR (Sex peptide receptor): listed by FlyPhoneDB, FlyPhoneDB2; other; high rank; annotation